Participants:
- neomycin B [framycetin(6+)]: CHEBI:87835; formula C23H52N6O13, charge 6; SMILES [NH3+]C[C@@H]1O[C@H](O[C@H]2[C@@H](O)[C@H](O[C@@H]3[C@@H](O)[C@H]([NH3+])C[C@H]([NH3+])[C@H]3O[C@H]3O[C@H](C[NH3+])[C@@H](O)[C@H](O)[C@H]3[NH3+])O[C@@H]2CO)[C@H]([NH3+])[C@@H](O)[C@@H]1O
- ATP [ATP(4−)]: CHEBI:30616; formula C10H12N5O13P3, charge -4; SMILES Nc1ncnc2c1ncn2[C@@H]1O[C@H](COP(=O)([O-])OP(=O)([O-])OP(=O)([O-])[O-])[C@@H](O)[C@H]1O
- 4'-adenylylneomycin B [4'-adenylylframycetin B(5+)]: CHEBI:233201; formula C33H63N11O19P, charge 5; SMILES Nc1ncnc2c1ncn2[C@@H]1O[C@H](COP(=O)([O-])O[C@H]2[C@H](O)[C@@H]([NH3+])[C@@H](O[C@H]3[C@H](O[C@@H]4O[C@H](CO)[C@@H](O[C@H]5O[C@@H](C[NH3+])[C@@H](O)[C@H](O)[C@H]5[NH3+])[C@H]4O)[C@@H](O)[C@H]([NH3+])C[C@@H]3[NH3+])O[C@@H]2C[NH3+])[C@@H](O)[C@H]1O
- diphosphate [diphosphate(3−)]: CHEBI:33019; formula HO7P2, charge -3; SMILES O=P([O-])([O-])OP(=O)([O-])O
Reaction SMILES (left to right): [NH3+]C[C@@H]1O[C@H](O[C@H]2[C@@H](O)[C@H](O[C@@H]3[C@@H](O)[C@H]([NH3+])C[C@H]([NH3+])[C@H]3O[C@H]3O[C@H](C[NH3+])[C@@H](O)[C@H](O)[C@H]3[NH3+])O[C@@H]2CO)[C@H]([NH3+])[C@@H](O)[C@@H]1O.NC1=NC=NC2=C1N=CN2[C@@H]1O[C@H](COP(=O)([O-])OP(=O)([O-])OP(=O)([O-])[O-])[C@@H](O)[C@H]1O>>NC1=NC=NC2=C1/N=C\N2[C@@H]1O[C@H](COP(=O)([O-])O[C@H]2[C@H](O)[C@@H]([NH3+])[C@@H](O[C@H]3[C@H](O[C@@H]4O[C@H](CO)[C@@H](O[C@H]5O[C@@H](C[NH3+])[C@@H](O)[C@H](O)[C@H]5[NH3+])[C@H]4O)[C@@H](O)[C@H]([NH3+])C[C@@H]3[NH3+])O[C@@H]2C[NH3+])[C@@H](O)[C@H]1O.O=P([O-])([O-])OP(=O)([O-])O
Status: approved, chemically balanced.

Enzymes curated in Swiss-Prot (2 proteins, 2 organisms):
- Staphylococcus aureus: knt, Aminoglycoside nucleotidyltransferase (4') (P05057; physiological direction left-to-right; experimental; PMID:21040710, PMID:38250052)
- Bacillus sp: knt, Aminoglycoside nucleotidyltransferase (4') (P05058; by similarity)

Literature: PMID:21040710

These participants make up RHEA:83675: neomycin B + ATP = 4'-adenylylneomycin B + diphosphate
